MNXR200784: L-alanine--[L-alanyl-carrier protein] ligase

Reaction: holo-[peptidyl-carrier protein] + L-alanine + ATP = diphosphate + L-alanyl-[peptidyl-carrier protein] + AMP
Not balanced or not checked.
Compounds:
- holo-[peptidyl-carrier protein] (MNXM1090317; rheaG:11480)
- L-alanine (MNXM1105732; chebi:57972), C3H7NO2, charge 0, SMILES C[C@H]([NH3+])C(=O)[O-]
- ATP (MNXM3; chebi:30616), C10H12N5O13P3, charge -4, SMILES NC1=NC=NC2=C1N=CN2[C@@H]1O[C@H](COP(=O)([O-])OP(=O)([O-])OP(=O)([O-])[O-])[C@@H](O)[C@H]1O
- diphosphate (MNXM11; chebi:33019), HO7P2, charge -3, SMILES [H]OP(=O)([O-])OP(=O)([O-])[O-]
- L-alanyl-[peptidyl-carrier protein] (MNXM1563209; rheaG:15938)
- AMP (MNXM728294; chebi:456215), C10H12N5O7P, charge -2, SMILES NC1=NC=NC2=C1N=CN2[C@@H]1O[C@H](COP(=O)([O-])[O-])[C@@H](O)[C@H]1O
EC numbers: 6.2.1.67 (L-alanine--[L-alanyl-carrier protein] ligase)

The same reaction in each source database:
- Rhea 61800: holo-[peptidyl-carrier protein] + L-alanine + ATP = L-alanyl-[peptidyl-carrier protein] + AMP + diphosphate
